MNXR99869: Glycerol-3-phosphate acyltransferase (C18 3)

Reaction: A-lineloyl-ACP (n-C18 3ACP) (MNXM147025) + sn-glycerol 3-phosphate (MNXM66) = 1-octadec-9-12-15-trienoyl-sn-glycerol 3-phosphate (MNXM147682) + acyl carrier protein
Not balanced or not checked.
Compounds:
- A-lineloyl-ACP (n-C18 3ACP) (MNXM147025; biggM:octe_9_12_15_ACP)
- sn-glycerol 3-phosphate (MNXM66; chebi:57597), C3H7O6P, charge -2, SMILES O=P([O-])([O-])OC[C@H](O)CO
- 1-octadec-9-12-15-trienoyl-sn-glycerol 3-phosphate (MNXM147682; biggM:1odec91215eg3p)
- acyl carrier protein (named as in the source reaction)

The same reaction in each source database:
- BiGG G3PAT183_9_12_15 (Glycerol-3-phosphate acyltransferase (C18 3)): Acyl carrier protein + 1-octadec-9-12-15-trienoyl-sn-glycerol 3-phosphate = Glycerol 3-phosphate + A-lineloyl-ACP (n-C18 3ACP)
